RAPH1
Type: protein
Organism: Homo sapiens
Identifier: Q70E73
Protein name: Ras-associated and pleckstrin homology domains-containing protein 1

Targets:
RAPH1 up-regulates the activity of ENAH by binding. PMID 20417104
RAPH1 up-regulates the activity of EVL by binding. PMID 20417104
RAPH1 up-regulates the activity of VASP by binding. PMID 20417104